A lipid-related gene of Macaca mulatta (LIPID MAPS Proteome Database).

KEGG pathways: Peroxisome
GO function: cofactor binding (IEA); phytanoyl-CoA dioxygenase activity (IEA)
GO process: fatty acid alpha-oxidation (IEA); isoprenoid metabolic process (IEA); methyl-branched fatty acid metabolic process (IEA)
GO component: mitochondrion (IEA); peroxisome (IEA)
Domains: Phytanoyl-CoA dioxygenase

This is PHYH, phytanoyl-CoA 2-hydroxylase (Macaca mulatta).